# Jagged 2 (JAG2)
Organism: Homo sapiens

Receptors in cell-cell communication lists:
- NOTCH 1-4: listed by Kirouac 2010